Nitrendipine (PW124422)

Organism: Homo sapiens
Category: Drug Action

Description:
Nitrendipine is a calcium channel blocker with marked vasodilator action. It is an effective antihypertensive agent and differs from other calcium channel blockers in that it does not reduce glomerular filtration rate and is mildly natriuretic, rather than sodium retentive. By deforming the channel, inhibiting ion-control gating mechanisms, and/or interfering with the release of calcium from the sarcoplasmic reticulum, Nitrendipine inhibits the influx of extracellular calcium across the myocardial and vascular smooth muscle cell membranes The decrease in intracellular calcium inhibits the contractile processes of the myocardial smooth muscle cells, causing dilation of the coronary and systemic arteries, increased oxygen delivery to the myocardial tissue, decreased total peripheral resistance, decreased systemic blood pressure, and decreased afterload. (DrugBank)

Proteins:
Tropomyosin alpha-1 chain (TPM1, P09493); Tropomyosin beta chain (TPM2, P07951); Voltage-dependent P/Q-type calcium channel subunit alpha-1A (CACNA1A, O00555); Voltage-dependent L-type calcium channel subunit beta-1 (CACNB1, Q02641); Voltage-dependent calcium channel subunit alpha-2/delta-2 (CACNA2D2, Q9NY47); Beta-1 adrenergic receptor (ADRB1, P08588); cAMP-dependent protein kinase type I-alpha regulatory subunit (PRKAR1A, P10644); Voltage-dependent L-type calcium channel subunit alpha-1C (CACNA1C, Q13936); Ryanodine receptor 2 (RYR2, Q92736); Muscarinic acetylcholine receptor M2 (CHRM2, P08172); Cardiac phospholamban (PLN, P26678); Sarcoplasmic/endoplasmic reticulum calcium ATPase 2 (ATP2A2, P16615); Inward rectifier potassium channel 4 (KCNJ4, P48050); Potassium voltage-gated channel subfamily D member 3 (KCND3, Q9UK17); Kv channel-interacting protein 2 (KCNIP2, Q9NS61); Potassium voltage-gated channel subfamily A member 5 (KCNA5, P22460); Disks large homolog 1 (DLG1, Q12959); Potassium voltage-gated channel subfamily KQT member 1 (KCNQ1, P51787); Potassium voltage-gated channel subfamily E member 1 (KCNE1, P15382); Potassium voltage-gated channel subfamily E member 2 (KCNE2, Q9Y6J6); ATP-binding cassette sub-family C member 8 (ABCC8, Q09428); ATP-sensitive inward rectifier potassium channel 8 (KCNJ8, Q15842); ATP-sensitive inward rectifier potassium channel 11 (KCNJ11, Q14654); ATP-binding cassette sub-family C member 9 (ABCC9, O60706); Potassium channel subfamily K member 1 (KCNK1, O00180); Sodium/calcium exchanger 1 (SLC8A1, P32418); Potassium/sodium hyperpolarization-activated cyclic nucleotide-gated channel 4 (HCN4, Q9Y3Q4); Sodium channel protein type 5 subunit alpha (SCN5A, Q14524); Beta-2-syntrophin (SNTB2, Q13425); Beta-1-syntrophin (SNTB1, Q13884); Alpha-1-syntrophin (SNTA1, Q13424); Voltage-dependent T-type calcium channel subunit alpha-1H (CACNA1H, O95180); Voltage-dependent T-type calcium channel subunit alpha-1G (CACNA1G, O43497); cAMP-dependent protein kinase catalytic subunit alpha (PRKACA, P17612); Inward rectifier potassium channel 2 (KCNJ2, P63252); G protein-activated inward rectifier potassium channel 1 (KCNJ3, P48549); G protein-activated inward rectifier potassium channel 4 (KCNJ5, P48544); Potassium voltage-gated channel subfamily H member 2 (KCNH2, Q12809); Putative Dol-P-Glc:Glc(2)Man(9)GlcNAc(2)-PP-Dol alpha-1,2-glucosyltransferase (ALG10B, Q5I7T1)

Compounds and other labels in the diagram:
Calcium; Nitrendipine; Organic Cation; Phosphate; Troponin

References:
PMID 29126136, PMID 3552592